NisC, Lanthionine synthetase (MITE MITE0000234; uniprot D9IXB8, genpept ADJ56355.1)

Organism: Lactococcus lactis subsp. lactis
Cluster: nisin A (MIBiG BGC0000535)
Cofactors: Zn
(Methyl-)Lanthionine macrocycle formation relatively flexible. No ATP required for reaction.

Reaction 1: cyclization. (Methyl-)lanthionine formation between dehydrated Ser/Thr and Cys on nisin precursor peptide modified by NisB.
  C=C(NC(=O)C(NC(=O)C(Cc1c[nH]cn1)NC(=O)C(NC(=O)C(CO)NC(=O)C(CS)NC(=O)C(Cc1c[nH]cn1)NC(=O)C(CS)NC(=O)/C(=C/C)NC(=O)C(C)NC(=O)/C(=C/C)NC(=O)C(CCCCN)NC(=O)C(CCSC)NC(=O)C(CC(N)=O)NC(=O)C(CS)NC(=O)CNC(=O)C(CCSC)NC(=O)C(CC(C)C)NC(=O)C(C)NC(=O)CNC(=O)/C(=C/C)NC(=O)C(CCCCN)NC(=O)C(CS)NC(=O)CNC(=O)C1CCCN1C(=O)/C(=C/C)NC(=O)C(CS)NC(=O)C(CC(C)C)NC(=O)C(=C)NC(=O)C(NC(=O)C(=C)NC(=O)/C(=C/C)NC(=O)C(NC(=O)C(CCCNC(=N)N)NC(=O)C1CCCN1C(=O)C(CO)NC(=O)C(C)NC(=O)CNC(=O)C(CO)NC(=O)C(CC(=O)O)NC(=O)C(CCCCN)NC(=O)C(CCCCN)NC(=O)C(CO)NC(=O)C(NC(=O)C(CO)NC(=O)C(NC(=O)C(CC(C)C)NC(=O)C(CC(=O)O)NC(=O)C(CC(C)C)NC(=O)C(CC(N)=O)NC(=O)C(Cc1ccccc1)NC(=O)C(CC(=O)O)NC(=O)C(CCCCN)NC(=O)C(NC(=O)C(CO)NC(=O)C(N)CCSC)C(C)O)C(C)C)C(C)C)C(C)CC)C(C)CC)C(C)CC)C(C)C)C(=O)NC(CCCCN)C(=O)O => C=C1NC(=O)C(C(C)CC)NC(=O)C(NC(=O)C(=CC)NC(=O)C(NC(=O)C(CCCNC(=N)N)NC(=O)C2CCCN2C(=O)C(CO)NC(=O)C(C)NC(=O)CNC(=O)C(CO)NC(=O)C(CC(=O)O)NC(=O)C(CCCCN)NC(=O)C(CCCCN)NC(=O)C(CO)NC(=O)C(NC(=O)C(CO)NC(=O)C(NC(=O)C(CC(C)C)NC(=O)C(CC(=O)O)NC(=O)C(CC(C)C)NC(=O)C(CC(N)=O)NC(=O)C(Cc2ccccc2)NC(=O)C(CC(=O)O)NC(=O)C(CCCCN)NC(=O)C(NC(=O)C(CO)NC(=O)C(N)CCSC)C(C)O)C(C)C)C(C)C)C(C)CC)CSCC(C(=O)NC2C(=O)N3CCCC3C(=O)NCC(=O)NC(C(=O)NC(CCCCN)C(=O)NC3C(=O)NCC(=O)NC(C)C(=O)NC(CC(C)C)C(=O)NC(CCSC)C(=O)NCC(=O)NC(C(=O)NC(CC(N)=O)C(=O)NC(CCSC)C(=O)NC(CCCCN)C(=O)NC4C(=O)NC(C)C(=O)NC5C(=O)NC(CSC4C)C(=O)NC(Cc4c[nH]cn4)C(=O)NC(C(=O)NC(CO)C(=O)NC(C(=O)NC(Cc4c[nH]cn4)C(=O)NC(C(=O)NC(CO)C(=O)NC(CCCCN)C(=O)O)C(C)C)C(C)CC)CSC5C)CSC3C)CSC2C)NC(=O)C(CC(C)C)NC1=O (Macrocyclisation of dehydrated nisin A precursor peptid during maturation.) [intermediate]
  reaction SMARTS: [#6:1]-[#6:2]-[#6:3](-[#6:5](-[#6:200](-[#7:202]-[#6:203](-[#6:206](-[#7:208]-[#6:209](-[#6:214](-[#7:216]-[#6:217](-[#6:220](-[#7:222]-[#6:223](=[#6:407]-[#6:408])-[#6:224](-[#7:226]1-[#6:230](-[#6:231](-[#7:233]-[#6:234]-[#6:235](-[#7:237]-[#6:238](-[#6:241](-[#7:243]-[#6:244](-[#6:250](-[#7:252]-[#6:253](=[#6:404]-[#6:405])-[#6:254](-[#7:256]-[#6:257]-[#6:258](-[#7:260]-[#6:261](-[#6:263](-[#7:265]-[#6:266](-[#6:271](-[#7:273]-[#6:274](-[#6:279](-[#7:281]-[#6:282]-[#6:283](-[#7:285]-[#6:286](-[#6:289](-[#7:291]-[#6:292](-[#6:297](-[#7:299]-[#6:300](-[#6:305](-[#7:307]-[#6:308](-[#6:314](-[#7:316]-[#6:317](=[#6:401]-[#6:402])-[#6:318](-[#7:320]-[#6:321](-[#6:323](-[#7:325]-[#6:326](=[#6:398]-[#6:399])-[#6:327](-[#7:329]-[#6:330](-[#6:333](-[#7:335]-[#6:336](-[#6:343](-[#7:345]-[#6:346](-[#6:349](-[#7:351]-[#6:352](-[#6:355](-[#7:357]-[#6:358](-[#6:394](-[#6:396]-[#6:397])-[#6:395])-[#6:359](-[#7:361]-[#6:362](-[#6:369](-[#7:371]-[#6:372](-[#6:391](-[#6:393])-[#6:392])-[#6:373](-[#7:375]-[#6:376](-[#6:379](-[#7:381]-[#6:382](-[#6:388](-[#8:390])=[#8:389])-[#6:383]-[#6:384]-[#6:385]-[#6:386]-[#7:387])=[#8:380])=[#6:377])=[#8:374])=[#8:370])-[#6:363]-[#6:364]2:[#7:368]:[#6:367]:[#7:366]:[#6:365]:2)=[#8:360])=[#8:356])-[#6:353]-[#8:354])=[#8:350])-[#6:347]-[#16:348])=[#8:344])-[#6:337]-[#6:338]2:[#7:342]:[#6:341]:[#7:340]:[#6:339]:2)=[#8:334])-[#6:331]-[#16:332])=[#8:328])=[#8:324])-[#6:322])=[#8:319])=[#8:315])-[#6:309]-[#6:310]-[#6:311]-[#6:312]-[#7:313])=[#8:306])-[#6:301]-[#6:302]-[#16:303]-[#6:304])=[#8:298])-[#6:293]-[#6:294](=[#8:296])-[#7:295])=[#8:290])-[#6:287]-[#16:288])=[#8:284])=[#8:280])-[#6:275]-[#6:276]-[#16:277]-[#6:278])=[#8:272])-[#6:267]-[#6:268](-[#6:269])-[#6:270])=[#8:264])-[#6:262])=[#8:259])=[#8:255])=[#8:251])-[#6:245]-[#6:246]-[#6:247]-[#6:248]-[#7:249])=[#8:242])-[#6:239]-[#16:240])=[#8:236])=[#8:232])-[#6:229]-[#6:228]-[#6:227]-1)=[#8:225])=[#8:221])-[#6:218]-[#16:219])=[#8:215])-[#6:210]-[#6:211](-[#6:213])-[#6:212])=[#8:207])=[#6:204])=[#8:201])-[#7:6]-[#6:7](-[#6:9](-[#7:12]-[#6:13](-[#6:15](=[#6:197]-[#6:198])-[#7:16]-[#6:17](-[#6:19](-[#6:193](-[#6:195]-[#6:196])-[#6:194])-[#7:20]-[#6:21](-[#6:23](-[#7:31]-[#6:32](-[#6:34]1-[#7:38](-[#6:39](-[#6:41](-[#7:44]-[#6:45](-[#6:47](-[#7:49]-[#6:50](-[#6:52]-[#7:53]-[#6:54](-[#6:56](-[#7:59]-[#6:60](-[#6:62](-[#7:67]-[#6:68](-[#6:70](-[#7:76]-[#6:77](-[#6:79](-[#7:85]-[#6:86](-[#6:88](-[#7:91]-[#6:92](-[#6:94](-[#6:190](-[#6:192])-[#6:191])-[#7:95]-[#6:96](-[#6:98](-[#7:101]-[#6:102](-[#6:104](-[#6:187](-[#6:188])-[#6:189])-[#7:105]-[#6:106](-[#6:108](-[#7:113]-[#6:114](-[#6:116](-[#7:121]-[#6:122](-[#6:124](-[#7:129]-[#6:130](-[#6:132](-[#7:137]-[#6:138](-[#6:140](-[#7:148]-[#6:149](-[#6:151](-[#7:156]-[#6:157](-[#6:159](-[#7:165]-[#6:166](-[#6:168](-[#6:184](-[#8:186])-[#6:185])-[#7:169]-[#6:170](-[#6:172](-[#7:175]-[#6:176](-[#6:178](-[#6:180]-[#6:181]-[#16:182]-[#6:183])-[#7:179])=[#8:177])-[#6:173]-[#8:174])=[#8:171])=[#8:167])-[#6:160]-[#6:161]-[#6:162]-[#6:163]-[#7:164])=[#8:158])-[#6:152]-[#6:153](-[#8:155])=[#8:154])=[#8:150])-[#6:141]-[#6:142]2:[#6:147]:[#6:146]:[#6:145]:[#6:144]:[#6:143]:2)=[#8:139])-[#6:133]-[#6:134](=[#8:136])-[#7:135])=[#8:131])-[#6:125]-[#6:126](-[#6:127])-[#6:128])=[#8:123])-[#6:117]-[#6:118](-[#8:120])=[#8:119])=[#8:115])-[#6:109]-[#6:110](-[#6:112])-[#6:111])=[#8:107])=[#8:103])-[#6:99]-[#8:100])=[#8:97])=[#8:93])-[#6:89]-[#8:90])=[#8:87])-[#6:80]-[#6:81]-[#6:82]-[#6:83]-[#7:84])=[#8:78])-[#6:71]-[#6:72]-[#6:73]-[#6:74]-[#7:75])=[#8:69])-[#6:63]-[#6:64](-[#8:66])=[#8:65])=[#8:61])-[#6:57]-[#8:58])=[#8:55])=[#8:51])-[#6:48])=[#8:46])-[#6:42]-[#8:43])=[#8:40])-[#6:37]-[#6:36]-[#6:35]-1)=[#8:33])-[#6:24]-[#6:25]-[#6:26]-[#7:27]-[#6:28](-[#7:30])=[#7:29])=[#8:22])=[#8:18])=[#8:14])=[#6:10])=[#8:8])-[#6:4]>>[#6:1]-[#6:2]-[#6:3](-[#6:5]1-[#6:200](-[#7:202]-[#6:203](-[#6:206](-[#7:208]-[#6:209](-[#6:214](-[#7:216]-[#6:217](-[#6:220](-[#7:222]-[#6:223]2-[#6:407](-[#16:240]-[#6:239]-[#6:238](-[#6:241](-[#7:243]-[#6:244](-[#6:250](-[#7:252]-[#6:253]3-[#6:404](-[#16:288]-[#6:287]-[#6:286](-[#6:289](-[#7:291]-[#6:292](-[#6:297](-[#7:299]-[#6:300](-[#6:305](-[#7:307]-[#6:308](-[#6:314](-[#7:316]-[#6:317]4-[#6:401](-[#16:332]-[#6:331]-[#6:330]5-[#6:333](-[#7:335]-[#6:336](-[#6:343](-[#7:345]-[#6:346](-[#6:349](-[#7:351]-[#6:352](-[#6:355](-[#7:357]-[#6:358](-[#6:394](-[#6:396]-[#6:397])-[#6:395])-[#6:359](-[#7:361]-[#6:362](-[#6:369](-[#7:371]-[#6:372](-[#6:391](-[#6:393])-[#6:392])-[#6:373](-[#7:375]-[#6:376](-[#6:379](-[#7:381]-[#6:382](-[#6:388](-[#8:390])=[#8:389])-[#6:383]-[#6:384]-[#6:385]-[#6:386]-[#7:387])=[#8:380])-[#6:377]-[#8])=[#8:374])=[#8:370])-[#6:363]-[#6:364]6:[#7:368]:[#6:367]:[#7:366]:[#6:365]:6)=[#8:360])=[#8:356])-[#6:353]-[#8:354])=[#8:350])-[#6:347]-[#16:348]-[#6:398](-[#6:399])-[#6:326](-[#6:327](-[#7:329]-5)=[#8:328])-[#7:325]-[#6:323](=[#8:324])-[#6:321](-[#6:322])-[#7:320]-[#6:318]-4=[#8:319])=[#8:344])-[#6:337]-[#6:338]4:[#7:342]:[#6:341]:[#7:340]:[#6:339]:4)=[#8:334])-[#6:402])=[#8:315])-[#6:309]-[#6:310]-[#6:311]-[#6:312]-[#7:313])=[#8:306])-[#6:301]-[#6:302]-[#16:303]-[#6:304])=[#8:298])-[#6:293]-[#6:294](=[#8:296])-[#7:295])=[#8:290])-[#7:285]-[#6:283](=[#8:284])-[#6:282]-[#7:281]-[#6:279](=[#8:280])-[#6:274](-[#6:275]-[#6:276]-[#16:277]-[#6:278])-[#7:273]-[#6:271](=[#8:272])-[#6:266](-[#6:267]-[#6:268](-[#6:269])-[#6:270])-[#7:265]-[#6:263](=[#8:264])-[#6:261](-[#6:262])-[#7:260]-[#6:258](=[#8:259])-[#6:257]-[#7:256]-[#6:254]-3=[#8:255])-[#6:405])=[#8:251])-[#6:245]-[#6:246]-[#6:247]-[#6:248]-[#7:249])=[#8:242])-[#7:237]-[#6:235](=[#8:236])-[#6:234]-[#7:233]-[#6:231](=[#8:232])-[#6:230]3-[#7:226](-[#6:227]-[#6:228]-[#6:229]-3)-[#6:224]-2=[#8:225])-[#6:408])=[#8:221])-[#6:218]-[#16:219]-[#6:10]-[#6:9](-[#7:12]-[#6:13](-[#6:15](=[#6:197]-[#6:198])-[#7:16]-[#6:17](-[#6:19](-[#6:193](-[#6:195]-[#6:196])-[#6:194])-[#7:20]-[#6:21](-[#6:23](-[#7:31]-[#6:32](-[#6:34]2-[#7:38](-[#6:39](-[#6:41](-[#7:44]-[#6:45](-[#6:47](-[#7:49]-[#6:50](-[#6:52]-[#7:53]-[#6:54](-[#6:56](-[#7:59]-[#6:60](-[#6:62](-[#7:67]-[#6:68](-[#6:70](-[#7:76]-[#6:77](-[#6:79](-[#7:85]-[#6:86](-[#6:88](-[#7:91]-[#6:92](-[#6:94](-[#6:190](-[#6:192])-[#6:191])-[#7:95]-[#6:96](-[#6:98](-[#7:101]-[#6:102](-[#6:104](-[#6:187](-[#6:188])-[#6:189])-[#7:105]-[#6:106](-[#6:108](-[#7:113]-[#6:114](-[#6:116](-[#7:121]-[#6:122](-[#6:124](-[#7:129]-[#6:130](-[#6:132](-[#7:137]-[#6:138](-[#6:140](-[#7:148]-[#6:149](-[#6:151](-[#7:156]-[#6:157](-[#6:159](-[#7:165]-[#6:166](-[#6:168](-[#6:184](-[#8:186])-[#6:185])-[#7:169]-[#6:170](-[#6:172](-[#7:175]-[#6:176](-[#6:178](-[#6:180]-[#6:181]-[#16:182]-[#6:183])-[#7:179])=[#8:177])-[#6:173]-[#8:174])=[#8:171])=[#8:167])-[#6:160]-[#6:161]-[#6:162]-[#6:163]-[#7:164])=[#8:158])-[#6:152]-[#6:153](-[#8:155])=[#8:154])=[#8:150])-[#6:141]-[#6:142]3:[#6:147]:[#6:146]:[#6:145]:[#6:144]:[#6:143]:3)=[#8:139])-[#6:133]-[#6:134](=[#8:136])-[#7:135])=[#8:131])-[#6:125]-[#6:126](-[#6:127])-[#6:128])=[#8:123])-[#6:117]-[#6:118](-[#8:120])=[#8:119])=[#8:115])-[#6:109]-[#6:110](-[#6:112])-[#6:111])=[#8:107])=[#8:103])-[#6:99]-[#8:100])=[#8:97])=[#8:93])-[#6:89]-[#8:90])=[#8:87])-[#6:80]-[#6:81]-[#6:82]-[#6:83]-[#7:84])=[#8:78])-[#6:71]-[#6:72]-[#6:73]-[#6:74]-[#7:75])=[#8:69])-[#6:63]-[#6:64](-[#8:66])=[#8:65])=[#8:61])-[#6:57]-[#8:58])=[#8:55])=[#8:51])-[#6:48])=[#8:46])-[#6:42]-[#8:43])=[#8:40])-[#6:37]-[#6:36]-[#6:35]-2)=[#8:33])-[#6:24]-[#6:25]-[#6:26]-[#7:27]-[#6:28](-[#7:30])=[#7:29])=[#8:22])=[#8:18])=[#8:14])-[#6:7](=[#8:8])-[#7:6]-1)=[#8:215])-[#6:210]-[#6:211](-[#6:213])-[#6:212])=[#8:207])=[#6:204])=[#8:201])-[#6:4]
  evidence: Heterologous expression, In vitro assay, Site-directed mutagenesis; doi:10.1126/science.1121422

References: doi:10.1126/science.1121422, doi:10.1007/s00018-007-7171-2